nrfl-1-aat-6 complex
Organism: Caenorhabditis elegans
Complex Portal accession: CPX-4311

Amino acid transporter complex that is required for the absorption of amino acids in the intestine. nrfl-1 sequesters the amino acid transporter aat-6 to the plasma membrane, where it probably mediates the uptake of the L-enantiomers of various amino acids, including L-glutamate.

Properties: Isoforms a, c and d contain two PDZ domains. Only the second PDZ domain is conserved in isoforms b and e. The PDZ second domain is preferentially required for binding to the amino acid transporter protein aat-6 (Q22397).

Gene Ontology: amino acid transport complex (GO:1990184); amino acid homeostasis (GO:0080144); L-amino acid transport (GO:0015807); amino acid transmembrane transporter activity (GO:0015171)

Components:
1. nrfl-1 (Na(+)/H(+) exchange regulatory cofactor-like protein nrfl-1, UniProt G5EDM4)
2. aat-6 (Amino acid transporter protein 6, UniProt Q22397)

Evidence: physical interaction evidence used in manual assertion (ECO:0000353); intact:EBI-21450276
References: PMID 22916205, PMID 30560135